ADORA2B (adenosine A2b receptor)
Signalling relations curated in SPIKE. Organism: Homo sapiens.

Member of: Rhodopsin-alpha (family)